Betaine biosynthesis via choline pathway in Pectobacterium carotovorum subsp. carotovorum (strain PC1)

Class: Amine and polyamine biosynthesis

Regulator: HTH-type transcriptional regulator BetI, gene betI (PC1_2556), UniProt C6DKY6
  Function: Repressor involved in the biosynthesis of the osmoprotectant glycine betaine. It represses transcription of the choline transporter BetT and the genes of BetAB involved in the synthesis of glycine betaine (By similarity).

Sub-pathway: betaine aldehyde from choline (cytochrome c reductase route)
Step 1 of 1: Oxygen-dependent choline dehydrogenase, gene betA (PC1_2554), UniProt C6DKY4, EC 1.1.99.1, 1.2.1.8
  choline + A = betaine aldehyde + AH2 [RHEA:17433]
  betaine aldehyde + NAD(+) + H2O = glycine betaine + NADH + 2 H(+) [RHEA:15305]
  Cofactors: FAD
  Function: Involved in the biosynthesis of the osmoprotectant glycine betaine. Catalyzes the oxidation of choline to betaine aldehyde and betaine aldehyde to glycine betaine at the same rate.
  Evidence for the pathway: by sequence model

Sub-pathway: betaine from betaine aldehyde
Step 1 of 1: Betaine aldehyde dehydrogenase, gene betB (PC1_2555), UniProt C6DKY5, EC 1.2.1.8
  betaine aldehyde + NAD(+) + H2O => glycine betaine + NADH + 2 H(+) [RHEA:15305]
  Cofactors: K(+)
  Evidence for the pathway: by sequence model
